EC 4.2.1.20: tryptophan synthase (BRENDA) (part 7 of 7)
Reaction: 1-C-(indol-3-yl)glycerol 3-phosphate = indole + D-glyceraldehyde 3-phosphate

Protein in Pisum sativum: studied in [Nagao 1972]
Substrates and products in Pisum sativum: 1-(indol-3-yl)glycerol 3-phosphate + L-serine -> L-tryptophan + D-glyceraldehyde 3-phosphate + H2O [Nagao 1972]; indole + D-glyceraldehyde 3-phosphate -> indole-3-glycerol phosphate (r; product: r) [Nagao 1972]; indole + L-serine -> L-tryptophan + H2O [Nagao 1972]; indole-3-glycerol phosphate -> indole + D-glyceraldehyde 3-phosphate (r; product: r) [Nagao 1972]
KM in Pisum sativum: 0.013 mM for 1-(indol-3-yl)glycerol 3-phosphate [Nagao 1972]; 0.05 mM for indole (cosubstrate L-Ser) [Nagao 1972]; 5.7 mM for L-Ser (cosubstrate indole) [Nagao 1972]
Specific activity in Pisum sativum: 10.53 µmol/min/mg [Nagao 1972]
Source tissue in Pisum sativum: bud (terminal, of young plants) [Nagao 1972]; seedling (activity highest in shoot tips, less activity in young leaves and internodes, activity declines with maturation) [Nagao 1972]
pH optimum in Pisum sativum: 7.6 (optimum for the reactions: 1. indole-3-glycerol phosphate + L-Ser, 2. indole + L-Ser) [Nagao 1972]
Purification in Pisum sativum: partial [Nagao 1972]

Protein in Neurospora crassa: studied in [Pratt 1988, Crawford 1987, Owens 1974, Tsai 1972]
Substrates and products in Neurospora crassa: 1-(indol-3-yl)glycerol 3-phosphate + L-serine -> L-tryptophan + D-glyceraldehyde 3-phosphate + H2O [Pratt 1988]; indole + L-serine -> L-tryptophan + H2O [Pratt 1988, Tsai 1972]; indole-3-glycerol phosphate -> indole + D-glyceraldehyde 3-phosphate [Pratt 1988]
Cofactors in Neurospora crassa: pyridoxal 5'-phosphate [Pratt 1988, Tsai 1972]
Inhibitors (-) in Neurospora crassa: Protamine sulfate [Tsai 1972]
Subunits in Neurospora crassa: 74000, SDS-PAGE [Owens 1974]
Molecular weight in Neurospora crassa: 74000 Da (74000, SDS-PAGE) [Owens 1974]
Thermal stability in Neurospora crassa: 65 °C (10 min, no loss of activity) [Tsai 1972]; 67 °C (10 min, rapid inactivation) [Tsai 1972]
Purification in Neurospora crassa: mutant enzyme [Tsai 1972]

Protein in Shewanella frigidimarina: studied in [Mitsuya 2014]
Natural substrates and products in Shewanella frigidimarina: L-serine + 1-C-(indol-3-yl)glycerol 3-phosphate -> L-tryptophan + D-glyceraldehyde 3-phosphate + H2O [Mitsuya 2014]
Substrates and products in Shewanella frigidimarina: 1-C-(indol-3-yl)glycerol 3-phosphate -> D-glyceraldehyde 3-phosphate + indole [Mitsuya 2014]
Temperature optimum in Shewanella frigidimarina: 42.5-45 °C [Mitsuya 2014]
Thermal stability in Shewanella frigidimarina: 56 °C (the denaturation temperature of the enzyme is 56°C at pH 7.0) [Mitsuya 2014]
Crystal structure in Shewanella frigidimarina: sitting drop vapor diffusion method, using 0.1M HEPES-Na, pH 7.5, 2% (v/v) polyethylene glycol 400 and 2 M ammonium sulfate, at 4°C [Mitsuya 2014]
Cloning in Shewanella frigidimarina: expressed in Escherichia coli JM109 cells [Mitsuya 2014]
Purification in Shewanella frigidimarina: SuperQ-650M column chromatography, Sephacryl S-300HR column chromatography, and MonoQ HR5/5 column chromatography [Mitsuya 2014]
Names used in Shewanella frigidimarina: tryptophan synthase alpha subunit [Mitsuya 2014]; TSA [Mitsuya 2014]

Protein in Proteus mirabilis: studied in [Crawford 1987, Riverin 1976]
Substrates and products in Proteus mirabilis: 1-(indol-3-yl)glycerol 3-phosphate + L-serine -> L-tryptophan + D-glyceraldehyde 3-phosphate + H2O (catalyzed by alpha2beta2 holoenzyme) [Riverin 1976]; 1-(indol-3-yl)glycerol 3-phosphate + L-serine -> L-tryptophan + D-glyceraldehyde 3-phosphate + H2O (hybrid enzyme with alpha subunit of E. coli or Salmonella typhimurium active in this reaction) [Riverin 1976]; 1-(indol-3-yl)glycerol 3-phosphate + L-serine -> L-tryptophan + D-glyceraldehyde 3-phosphate + H2O (hybrid enzyme with beta2 subunit of E. coli or Salmonella typhimurium active in this reaction) [Riverin 1976]; indole + L-serine -> L-tryptophan + H2O (hybrid enzyme with alpha subunit of E. coli or Salmonella typhimurium shows low activity in this reaction) [Riverin 1976]; indole + L-serine -> L-tryptophan + H2O (hybrid enzyme with beta2 subunit of E. coli or Salmonella typhimurium inactive in this reaction) [Riverin 1976]; indole-3-glycerol phosphate -> indole + D-glyceraldehyde 3-phosphate (hybrid enzyme with beta2 subunit of E. coli or Salmonella typhimurium active in this reaction) [Riverin 1976]; indole-3-glycerol phosphate -> indole + D-glyceraldehyde 3-phosphate (catalyzed by alpha-subunit) [Riverin 1976]
Purification in Proteus mirabilis: alpha2,beta2 complex and dissociation into its subunits [Riverin 1976]

Protein in Serratia marcescens: studied in [Crawford 1987, Rocha 1978]
Substrates and products in Serratia marcescens: indole + L-serine -> L-tryptophan + H2O [Rocha 1978]
Cofactors in Serratia marcescens: pyridoxal 5'-phosphate [Rocha 1978]
Specific activity in Serratia marcescens: 8.05 µmol/min/mg [Rocha 1978]
Subunits in Serratia marcescens: 89000, B2 subunit, polyacrylamide gel electrophoresis, 2 * 43000, B subunit, SDS-PAGE [Rocha 1978]
Molecular weight in Serratia marcescens: 43000 Da (89000, B2 subunit, polyacrylamide gel electrophoresis, 2 * 43000, B subunit, SDS-PAGE) [Rocha 1978]; 89000 Da (89000, B2 subunit, polyacrylamide gel electrophoresis, 2 * 43000, B subunit, SDS-PAGE) [Rocha 1978]
Purification in Serratia marcescens: B subunit [Rocha 1978]

Protein in Pseudomonas aeruginosa: studied in [Crawford 1987]; strains CHA or PAO1 [Shen 2008]
Natural substrates and products in Pseudomonas aeruginosa: L-serine + 1-C-(indol-3-yl)glycerol 3-phosphate -> L-tryptophan + glyceraldehyde 3-phosphate + H2O (Trp is a precursor of several important signalling molecules in Pseudomonas spp., overview) [Shen 2008]; the enzyme is involved in regulation/inhibition of Pseudomonas aeruginosa type III secretion system, T3SS, by inhibition of T3SS expression through tryptophan catabolites, overview. The T3SS system consists of 43 coordinately regulated genes encoding type III secretion and translocation machinery, regulatory factors, type III effectors and effector-specific chaperones [Shen 2008]
Substrates and products in Pseudomonas aeruginosa: L-serine + 1-C-(indol-3-yl)glycerol 3-phosphate -> L-tryptophan + glyceraldehyde 3-phosphate + H2O [Shen 2008]
Subunits in Pseudomonas aeruginosa: sequence alignment of alpha-subunit [Crawford 1987]

Protein in Agrobacterium tumefaciens: studied in [Rekoslavskava 1997]
Subunits in Agrobacterium tumefaciens: x * 33000 (alpha) + x * 51000 (beta), SDS-PAGE [Rekoslavskava 1997]
Molecular weight in Agrobacterium tumefaciens: 33000 Da (x * 33000 (alpha) + x * 51000 (beta), SDS-PAGE) [Rekoslavskava 1997]; 51000 Da (x * 33000 (alpha) + x * 51000 (beta), SDS-PAGE) [Rekoslavskava 1997]
Thermal stability in Agrobacterium tumefaciens: thermolabile inhibiting factor can be inactivated by heating to 60°C [Rekoslavskava 1997]
Storage in Agrobacterium tumefaciens: -20°C, lyophilized, several months stable [Rekoslavskava 1997]

Protein in Chlamydia trachomatis: serovar D [Akers 2006]; serovar L2/LGV-434 [Carlson 2006]
Substrates and products in Chlamydia trachomatis: L-serine + indole -> L-tryptophan + H2O [Akers 2006, Carlson 2006]
Cofactors in Chlamydia trachomatis: pyridoxal 5'-phosphate [Akers 2006, Carlson 2006]
Cloning in Chlamydia trachomatis: expressed in Escherichia coli [Carlson 2006]
Purification in Chlamydia trachomatis: DEAE-cellulose column chromatography and heparin-Sepharose column chromatography [Carlson 2006]

Protein in Isatis tinctoria: tsa (Q659I8) [Salvini 2008]
Natural substrates and products in Isatis tinctoria: (1S,2R)-1-C-(indol-3-yl)glycerol 3-phosphate + L-serine -> L-tryptophan + D-glyceraldehyde 3-phosphate + H2O [Salvini 2008]
Source tissue in Isatis tinctoria: cauline leaf [Salvini 2008]; seedling [Salvini 2008]
Cloning in Isatis tinctoria: into the pDrive Cloning vector and into the pCRII vector [Salvini 2008]
Names used in Isatis tinctoria: It-TSA [Salvini 2008]

Protein in Persicaria tinctoria: studied in [Jin 2016]
Function in Persicaria tinctoria: metabolism (the enzyme is involved in tryptophan biosynthesis) [Jin 2016]
Localisation in Persicaria tinctoria: chloroplast [Jin 2016]
Source tissue in Persicaria tinctoria: leaf [Jin 2016]
Variants in Persicaria tinctoria: up (PtINS has about two to fivefold higher transcript level than that of PtTSA (tryptophan synthase alpha-subunit). After treatment with 2,1,3-benzothiadiazole the relative transcript level of PtINS (indole synthase) over PtTSA (tryptophan synthase alpha-subunit) is significantly enhanced in the plant) [Jin 2016]
Names used in Persicaria tinctoria: PtTSA [Jin 2016]

Substrates and products in Salmonella enterica subsp. enterica serovar Typhimurium ATCC 37845: L-serine + indole -> L-tryptophan + H2O [Francis 2017]; L-threonine + 2-methylindole -> 2-methyl-(2S,3S)-beta-methyltryptophan + H2O [Francis 2017]; L-threonine + 4-fluoroindole -> 4-fluoro-(2S,3S)-beta-methyltryptophan + H2O [Francis 2017]; L-threonine + 4-methylindole -> 4-methyl-(2S,3S)-beta-methyltryptophan + H2O [Francis 2017]; L-threonine + indole -> (2S,3S)-beta-methyltryptophan + H2O [Francis 2017]

Protein in Vitis vinifera x Vitis riparia / Vitis vinifera x Vitis vinifera: studied in [Battilana 2009]
Function in Vitis vinifera x Vitis riparia / Vitis vinifera x Vitis vinifera: physiological function (involved in aromatic amino acid metabolism) [Battilana 2009]
Names used in Vitis vinifera x Vitis riparia / Vitis vinifera x Vitis vinifera: trpB [Battilana 2009]; tryptophan synthase beta subunit [Battilana 2009]

Protein in Synechocystis sp.: studied in [Zhao Guo Pin 1994]
Substrates and products in Synechocystis sp.: L-serine + indole -> L-tryptophan + H2O [Zhao Guo Pin 1994]
Cloning in Synechocystis sp.: expressed in Escherichia coli trpB point mutant (YS111) cells [Zhao Guo Pin 1994]
Names used in Synechocystis sp.: tryptophan synthase beta subunit [Zhao Guo Pin 1994]

Protein in Pyrococcus furiosus ATCC 43587: trpB1 (Q8U093) [Buller 2016]
Substrates and products in Pyrococcus furiosus ATCC 43587: L-serine + 1-C-(indol-3-yl)glycerol 3-phosphate -> L-tryptophan + D-glyceraldehyde 3-phosphate + H2O [Buller 2016]; L-threonine + 1-C-(indol-3-yl)glycerol 3-phosphate -> (2S,3S)-beta-methyltryptophan + D-glyceraldehyde 3-phosphate + H2O [Buller 2016]; native tryptophan synthase can also catalyze a productive reaction with L-threonine, leading to (2S,3S)-beta-methyltryptophan. Substitution occurs in vitro with a 3.4fold higher catalytic efficiency for Ser over Thr using saturating indole. Threonine binds efficiently but decreases the affinity for indole and disrupts the allosteric signaling that regulates the catalytic cycle [Buller 2016]

Protein in Thermus thermophilus: trpA (Q5SJC0) (HB8) [Asada 2005]
Crystal structure in Thermus thermophilus: crystal structure of alpha-subunit of tryptophan synthase, oil batch method, discussion of the thermostabilization mechanism of the tryptophan synthase alpha-subunit on the basis of crystal structures and DSC data of the alpha-subunit orthologs from mesophilic, extreme thermophilic, and hyperthermophilic organisms [Asada 2005]
Cloning in Thermus thermophilus: expression in Escherichia coli BL21(DE3) [Asada 2005]

Protein in Shewanella frigidimarina K14-2: studied in [Mitsuya 2014]
Natural substrates and products in Shewanella frigidimarina K14-2: L-serine + 1-C-(indol-3-yl)glycerol 3-phosphate -> L-tryptophan + D-glyceraldehyde 3-phosphate + H2O [Mitsuya 2014]
Substrates and products in Shewanella frigidimarina K14-2: 1-C-(indol-3-yl)glycerol 3-phosphate -> D-glyceraldehyde 3-phosphate + indole [Mitsuya 2014]

Protein in Salmonella enterica subsp. enterica serovar Typhimurium ATCC 700720: trpA (P00929) [Hilario 2016, Caulkins 2016]; trpA (P00929) (subunit TrpA) [Loutchko 2016]; trpA (P00929) (alpha-subunit) [Huang 2016]

Protein in Caulobacter vibrioides / Corynebacterium glutamicum / Klebsiella aerogenes / Lacticaseibacillus casei / Vibrio parahaemolyticus: studied in [Crawford 1987]
Subunits in Caulobacter vibrioides / Corynebacterium glutamicum / Klebsiella aerogenes / Lacticaseibacillus casei / Vibrio parahaemolyticus: sequence alignment of alpha-subunit [Crawford 1987]

Protein in Escherichia coli MG1655: studied in [Zhao 2011]
Substrates and products in Escherichia coli MG1655: L-serine + indole -> L-tryptophan + H2O [Zhao 2011]

Protein in Arabidopsis thaliana Col-0: TSBTYPE2 (Q9FFW8) (isozymes AtTSB1 and AtTSBtype2) [Yin 2010]
Substrates and products in Arabidopsis thaliana Col-0: L-serine + indole -> L-tryptophan + H2O [Yin 2010]

Protein in Zea mays B73: isozyme TSB type 2 [Yin 2010]
Substrates and products in Zea mays B73: L-serine + indole -> L-tryptophan + H2O [Yin 2010]

Protein in Pseudochlorella pringsheimii / Trichormus variabilis: studied in [Sakaguchi 1970]

Protein in Thermus thermophilus HB8 / ATCC 27634 / DSM 579: trpA (Q5SJC0) (HB8) [Asada 2005]

Protein in Bacillus subtilis K: trpB (Q60142) [Kurahashi 1993]

References:
[Pratt 1988] Pratt, M.L.; DeMoss, J.A. Neurospora tryptophan synthase. Characterization of the pyridoxal phosphate binding site (1988), J. Biol. Chem., 263, 6872-6876.
[Crawford 1987] Crawford, I.P.; Niermann, T.; Kirschner, K. Prediction of secondary structure by evolutionary comparison: application to the alpha-subunit of tryptophan synthase (1987), Proteins Struct. Funct. Genet., 2, 118-129.
[Rocha 1978] Rocha, V.; Brennan, E.F. Purification and partial characterization of the B subunit of Serratia marcescens tryptophan synthetase (1978), J. Bacteriol., 134, 950-957.
[Riverin 1976] Riverin, M.; Drapeau, G.R. Purification and properties of the alpha2beta2 complex of tryptophan synthetase of Proteus mirabilis (1976), J. Biol. Chem., 251, 3875-3880.
[Owens 1974] Owens, D.; Bailey, C.J. The purification and structure of tryptohan synthetase from Neurospora crassa (1974), Biochem. Soc. Trans., 2, 1331-1332.
[Tsai 1972] Tsai, H.; Suskind, S.R. Enzymatic properties of a mutant tryptophan synthase from Neurospora crassa (1972), Biochim. Biophys. Acta, 284, 324-340.
[Nagao 1972] Nagao, R.T.; Moore, T.C. Partial purification and properties of tryptophan synthase of pea plants (1972), Arch. Biochem. Biophys., 149, 402-443.
[Rekoslavskava 1997] Rekoslavskava, N.I.; Kuznetsova, E.V.; Vysotskaya, E.F.; Salyaec, R.K. Tryptophan synthase from Agrobacterium tumefaciens 8628: isolation and properties (1997), Biokhimiya, 62, 433-439.
[Sakaguchi 1970] Sakaguchi, K. The similarity of tryptophan synthetases of Anabaena variabilis and Chlorella ellipsoida with that of bacteria (1970), Biochim. Biophys. Acta, 220, 580-593.
[Asada 2005] Asada, Y.; Sawano, M.; Ogasahara, K.; Nakamura, J.; Ota, M.; Kuroishi, C.; Sugahara, M.; Yutani, K.; Kunishima, N. Stabilization mechanism of the tryptophan synthase alpha-subunit from Thermus thermophilus HB8: X-ray crystallographic analysis and calorimetry (2005), J. Biochem., 138, 343-353.
[Akers 2006] Akers, J.C.; Tan, M. Molecular mechanism of tryptophan-dependent transcriptional regulation in Chlamydia trachomatis (2006), J. Bacteriol., 188, 4236-4243.
[Carlson 2006] Carlson, J.H.; Wood, H.; Roshick, C.; Caldwell, H.D.; McClarty, G. In vivo and in vitro studies of Chlamydia trachomatis TrpR:DNA interactions (2006), Mol. Microbiol., 59, 1678-1691.
[Shen 2008] Shen, D.K.; Filopon, D.; Chaker, H.; Boullanger, S.; Derouazi, M.; Polack, B.; Toussaint, B. High-cell-density regulation of the Pseudomonas aeruginosa type III secretion system: implications for tryptophan catabolites (2008), Microbiology, 154, 2195-2208.
[Salvini 2008] Salvini, M.; Boccardi, T.M.; Sani, E.; Bernardi, R.; Tozzi, S.; Pugliesi, C.; Durante, M. Alpha-tryptophan synthase of Isatis tinctoria: gene cloning and expression (2008), Plant Physiol. Biochem., 46, 715-723.
[Battilana 2009] Battilana, J.; Costantini, L.; Emanuelli, F.; Sevini, F.; Segala, C.; Moser, S.; Velasco, R.; Versini, G.; Stella Grando, M. The 1-deoxy-D: -xylulose 5-phosphate synthase gene co-localizes with a major QTL affecting monoterpene content in grapevine (2009), Theor. Appl. Genet., 118, 653-669.
[Zhao 2011] Zhao, G.; Liu, J.; Dong, K.; Zhang, F.; Zhang, H.; Liu, Q.; Jiao, Q. Enzymatic synthesis of L-tryptophan from hair acid hydrolysis industries wastewater with tryptophan synthase (2011), Biores. Technol., 102, 3554-3557.
[Kurahashi 1993] Kurahashi, O.; Kawashima, H.; Nakamori, S.; Yamane, K. Cloning and nucleotide sequence of the Bacillus subtilis K trpB gene encoding tryptophan synthase beta-subunit (1993), Biosci. Biotechnol. Biochem., 57, 1006-1009.
[Yin 2010] Yin, R.; Frey, M.; Gierl, A.; Glawischnig, E. Plants contain two distinct classes of functional tryptophan synthase beta proteins (2010), Phytochemistry, 71, 1667-1672.
[Zhao Guo Pin 1994] Zhao Guo Pin, Z.G.; Somerville, R.; Chitnis, P. Synechocystis PCC 6803 contains a single gene for the beta subunit of tryptophan synthase with strong homology to the trpB genes of Arabidopsis and maize (Zea mays L.) (1994), Plant Physiol., 104, 461-466.
[Mitsuya 2014] Mitsuya, D.; Tanaka, S.; Matsumura, H.; Urano, N.; Takano, K.; Ogasahara, K.; Takehira, M.; Yutani, K.; Ishida, M. Strategy for cold adaptation of the tryptophan synthase alpha subunit from the psychrophile Shewanella frigidimarina K14-2: crystal structure and physicochemical properties (2014), J. Biochem., 155, 73-82.
[Buller 2016] Buller, A.; Van Roye, P.; Murciano-Calles, J.; Arnold, F. tryptophan synthase uses an atypical mechanism to achieve substrate specificity (2016), Biochemistry, 55, 7043-7046 .
[Hilario 2016] Hilario, E.; Caulkins, B.; Huang, Y.; You, W.; Chang, C.; Mueller, L.; Dunn, M.; Fan, L. Visualizing the tunnel in tryptophan synthase with crystallography Insights into a selective filter for accommodating indole and rejecting water (2016), Biochim. Biophys. Acta, 1864, 268-279 .
[Francis 2017] Francis, D.; Winn, M.; Latham, J.; Greaney, M.; Micklefield, J. An engineered tryptophan synthase opens new enzymatic pathways to beta-methyltryptophan and derivatives (2017), ChemBioChem, 18, 382-386 .
[Caulkins 2016] Caulkins, B.; Young, R.; Kudla, R.; Yang, C.; Bittbauer, T.; Bastin, B.; Hilario, E.; Fan, L.; Marsella, M.; Dunn, M.; Mueller, L. NMR crystallography of a carbanionic intermediate in tryptophan synthase chemical structure, tautomerization, and reaction specificity (2016), J. Am. Chem. Soc., 138, 15214-15226 .
[Loutchko 2016] Loutchko, D.; Gonze, D.; Mikhailov, A. Single-molecule stochastic analysis of channeling enzyme tryptophan synthase (2016), J. Phys. Chem. B, 120, 2179-2186 .
[Jin 2016] Jin, Z.; Kim, J.H.; Park, S.U.; Kim, S.U. Cloning and characterization of indole synthase (INS) and a putative tryptophan synthase alpha-subunit (TSA) genes from Polygonum tinctorium (2016), Plant Cell Rep., 35, 2449-2459 .
[Huang 2016] Huang, Y.; You, W.; Caulkins, B.; Dunn, M.; Mueller, L.; Chang, C. Protonation states and catalysis Molecular dynamics studies of intermediates in tryptophan synthase (2016), Protein Sci., 25, 166-183 .